Reaction: H2O + Isomaltose 6'-phosphate <-> alpha-D-Glucose 6-phosphate + D-Glucose (SABIO-RK)

Klebsiella pneumoniae: maltose-6'-phosphate glucosidase (EC 3.2.1.122).
  H2O + Isomaltose 6'-phosphate => alpha-D-Glucose 6-phosphate + D-Glucose; recombinant; pH 7.5; Km(Isomaltose 6'-phosphate) 0.00448 ± 0.001 M, concentration(unknown compound) 0.045 mg/ml, concentration(Mn2+) 0.001 M, concentration(Isomaltose 6'-phosphate) 0.0002 to 0.004 M, Vmax 2.583e-05 ± 3.833e-06 mol s^-1 g^-1, concentration(NAD+) 0.001 M